Pathway: chondroitin sulfate biosynthesis
Organism: Canis lupus familiaris (Dog) (Canis familiaris)

Class: Glycan metabolism

Member: Xylosyltransferase 1, gene XYLT1, UniProt Q5QQ56, EC 2.4.2.26
  L-seryl-[protein] + UDP-alpha-D-xylose = 3-O-(beta-D-xylosyl)-L-seryl-[protein] + UDP + H(+) [RHEA:50192]
  Cofactors: a divalent metal cation
  Location: Golgi apparatus membrane; Single-pass type II membrane protein
  Function: Catalyzes the first step in the biosynthesis of chondroitin sulfate and dermatan sulfate proteoglycans, such as DCN. Transfers D-xylose from UDP-D-xylose to specific serine residues of the core protein. Required for normal maturation of chondrocytes during bone development, normal onset of ossification and normal embryonic and postnatal skeleton development, especially of the long bones.
  Evidence for the pathway: by similarity
Member: Xylosyltransferase 2, gene XYLT2, UniProt Q5QQ50, EC 2.4.2.26
  L-seryl-[protein] + UDP-alpha-D-xylose = 3-O-(beta-D-xylosyl)-L-seryl-[protein] + UDP + H(+) [RHEA:50192]
  Cofactors: Mg(2+), Mn(2+)
  Location: Golgi apparatus membrane; Single-pass type II membrane protein. Secreted
  Evidence for the pathway: by similarity
